Left side:
- L-1-piperideine-6-carboxylate [(S)-1-piperideine-6-carboxylate]: CHEBI:58769; formula C6H8NO2, charge -1; SMILES O=C([O-])[C@@H]1CCCC=N1
- NADP(+) [NADP(3−)]: CHEBI:58349; formula C21H25N7O17P3, charge -3; SMILES NC(=O)c1ccc[n+]([C@@H]2O[C@H](COP(=O)([O-])OP(=O)([O-])OC[C@H]3O[C@@H](n4cnc5c(N)ncnc54)[C@H](OP(=O)([O-])[O-])[C@@H]3O)[C@@H](O)[C@H]2O)c1
- 2 x H2O [water]: CHEBI:15377; formula H2O, charge 0; SMILES O
Right side:
- L-2-aminoadipate [L-2-aminoadipate(1−)]: CHEBI:58672; formula C6H10NO4, charge -1; SMILES [NH3+][C@@H](CCCC(=O)[O-])C(=O)[O-]
- NADPH [NADPH(4−)]: CHEBI:57783; formula C21H26N7O17P3, charge -4; SMILES NC(=O)C1=CN([C@@H]2O[C@H](COP(=O)([O-])OP(=O)([O-])OC[C@H]3O[C@@H](n4cnc5c(N)ncnc54)[C@H](OP(=O)([O-])[O-])[C@@H]3O)[C@@H](O)[C@H]2O)C=CC1
- H(+) [hydron]: CHEBI:15378; formula H, charge 1; SMILES [H+]
Reaction SMILES (left to right): [H][C@@]1(C(=O)[O-])CCCC=N1.NC(=O)C1=CC=C[N+]([C@@H]2O[C@H](COP(=O)([O-])OP(=O)([O-])OC[C@H]3O[C@@H](N4C=NC5=C4N=CN=C5N)[C@H](OP(=O)([O-])[O-])[C@@H]3O)[C@@H](O)[C@H]2O)=C1.[H]O[H].[H]O[H]>>[NH3+][C@@H](CCCC(=O)[O-])C(=O)[O-].NC(=O)C1=CN([C@@H]2O[C@H](COP(=O)([O-])OP(=O)([O-])OC[C@H]3O[C@@H](N4C=NC5=C4N=CN=C5N)[C@H](OP(=O)([O-])[O-])[C@@H]3O)[C@@H](O)[C@H]2O)C=CC1.[H+]
Status: approved, chemically balanced.

Literature: PMID:4285660, PMID:9355735, PMID:11098140

These participants make up RHEA:49480: L-1-piperideine-6-carboxylate + NADP(+) + 2 H2O = L-2-aminoadipate + NADPH + H(+)
Cross-references: MetaCyc RXN-10855; KEGG R11232
Comment: RHEA:49480 part of RHEA:12304
